YDC1 (Alkaline ceramidase YDC1, Q02896), Saccharomyces cerevisiae S288c

Lipid metabolism enzyme curated in SwissLipids (SLP:000000929). Curated reactions: 3.

1. H2O + N-(hexanoyl)-sphinganine => hexanoate + octadecasphinganine (RHEA:38888)
2. hexadecanoate + octadecasphinganine => H2O + N-(hexadecanoyl)-sphinganine (RHEA:43441)
3. 1 H2O + 1 Ceramide (d18:0) <= 1 sphinganine + 1 Fatty acids (RHEA:33553)